# Kidney cancer cells (part 1 of 2)
Organism: Homo sapiens
Source: Vesiclepedia, tissue

Members (5207):
1. 2, A2M, A2ML1, AACS, AAMDC, AARS1, AARS2, AASDHPPT, AATF, ABCA1, ABCA13, ABCA2, ABCB1, ABCB8, ABCC1, ABCC11, ABCC12, ABCC2, ABCC3, ABCC4, ABCD1, ABCD3, ABCE1, ABCF1, ABCF2, ABCF3, ABCG1, ABCG2, ABCG4, ABHD10, ABHD11, ABHD12, ABHD14B, ABHD17B, ABI1, ABI2, ABI3, ABI3BP, ABLIM3, ABR, ABRACL, ACAA1, ACAA2, ACACB, ACAD9, ACADS, ACADSB, ACADVL, ACAN, ACAT1
2. ACAT2, ACBD3, ACBD5, ACBD6, ACBD7, ACE2, ACKR3, ACLY, ACO1, ACO2, ACOT1, ACOT13, ACOT7, ACOT9, ACOX3, ACP1, ACP2, ACP3, ACP5, ACSL1, ACSL3, ACSL4, ACSL5, ACSS2, ACTA1, ACTA2, ACTB, ACTBL2, ACTC1, ACTG1, ACTL6A, ACTN1, ACTN2, ACTN4, ACTR10, ACTR1A, ACTR2, ACTR3, ACVR1, ACY1, ACYP1, ACYP2, ADA, ADAM10, ADAM12, ADAM15, ADAM17, ADAM18, ADAM21, ADAM9
3. ADAMTS1, ADAMTS13, ADAMTS15, ADAMTS19, ADAMTS2, ADAMTS3, ADAMTS4, ADAMTS7, ADAMTSL4, ADAMTSL5, ADAR, ADAT1, ADCY3, ADCY4, ADCY6, ADCY7, ADCY9, ADD1, ADD3, ADGRE2, ADGRE5, ADGRF1, ADGRG1, ADGRG2, ADGRG6, ADH5, ADH6, ADI1, ADIPOR1, ADISSP, ADK, ADPGK, ADPRS, ADRA1D, ADRB2, ADRM1, ADSL, ADSS2, AFDN, AFG2A, AFG2B, AFG3L2, AGA, AGK, AGO2, AGPAT5, AGR2, AGR3, AGRN, AGTRAP
4. AHCY, AHCYL1, AHNAK, AHNAK2, AHSA1, AIDA, AIF1, AIF1L, AIFM1, AIFM2, AIMP1, AIMP2, AIP, AIRIM, AJUBA, AK1, AK2, AK3, AK4, AKAP1, AKAP11, AKAP12, AKAP13, AKAP14, AKAP9, AKR1A1, AKR1B1, AKR1B10, AKR1C1, AKR1C2, AKR1C3, AKR1D1, AKT1, ALAD, ALCAM, ALDH16A1, ALDH1A1, ALDH1A2, ALDH1B1, ALDH1L1, ALDH1L2, ALDH2, ALDH3B1, ALDH4A1, ALDH5A1, ALDH7A1, ALDH8A1, ALDH9A1, ALDOA, ALDOC
5. ALG14, ALG5, ALK, ALKAL2, ALKBH5, ALOX12, ALOX12B, ALPG, ALPK3, ALYREF, AMACR, AMIGO2, AMPD2, ANAPC1, ANAPC10, ANAPC2, ANAPC4, ANAPC5, ANAPC7, ANG, ANGEL2, ANGPT1, ANGPTL2, ANGPTL4, ANK1, ANK3, ANKFY1, ANKH, ANKRD12, ANKRD13A, ANKRD18A, ANKRD22, ANKRD27, ANKRD28, ANKRD36, ANKRD44, ANKRD61, ANKUB1, ANKZF1, ANLN, ANO1, ANO10, ANO6, ANP32A, ANP32B, ANP32E, ANPEP, ANTXR1, ANTXR2, ANXA1
6. ANXA11, ANXA13, ANXA2, ANXA3, ANXA4, ANXA5, ANXA6, ANXA7, ANXA8, ANXA8L1, AOX1, AP1G1, AP1M1, AP1M2, AP1S1, AP1S3, AP2A1, AP2A2, AP2B1, AP2M1, AP2S1, AP3B1, AP3D1, AP3S1, AP3S2, AP5B1, APBB1IP, APC, APEH, APEX1, APH1A, API5, APIP, APLP2, APMAP, APOA1, APOB, APOBEC3C, APOC1, APOC2, APOC3, APOD, APOE, APOL2, APOM, APOOL, APP, APRT, AQR, ARAP1
7. ARCN1, AREG, ARF1, ARF4, ARF5, ARF6, ARFGAP1, ARFGEF1, ARFGEF2, ARFIP1, ARFIP2, ARFRP1, ARG1, ARHGAP1, ARHGAP15, ARHGAP17, ARHGAP18, ARHGAP26, ARHGAP32, ARHGAP45, ARHGAP5, ARHGDIA, ARHGDIB, ARHGEF1, ARHGEF10, ARHGEF12, ARHGEF16, ARHGEF17, ARHGEF18, ARHGEF2, ARHGEF39, ARHGEF40, ARHGEF6, ARHGEF7, ARID1A, ARID5A, ARL1, ARL15, ARL2, ARL2BP, ARL3, ARL4A, ARL4C, ARL6, ARL6IP1, ARL6IP5, ARL8A, ARMC6, ARMC8, ARMC9
8. ARMT1, ARPC1A, ARPC1B, ARPC3, ARPC4, ARPC5, ARPC5L, ARRB1, ARRDC1, ARRDC3, ARSA, ARSH, ARSI, ARVCF, ASAH1, ASB9, ASCC3, ASF1A, ASF1B, ASH2L, ASIC4, ASL, ASNS, ASPH, ASPM, ASPSCR1, ASRGL1, ASS1, ASXL3, ATAD3A, ATAD3B, ATG3, ATG4B, ATG9A, ATIC, ATL1, ATL2, ATL3, ATOH7, ATOX1, ATP10A, ATP11A, ATP11B, ATP11C, ATP12A, ATP13A1, ATP13A3, ATP1A1, ATP1A2, ATP1B1
9. ATP1B3, ATP2A2, ATP2A3, ATP2B2, ATP2B3, ATP2C1, ATP4A, ATP4B, ATP5F1A, ATP5F1B, ATP5F1C, ATP5MC1, ATP5ME, ATP5MF, ATP5MG, ATP5MK, ATP5PB, ATP5PF, ATP5PO, ATP6AP1, ATP6AP2, ATP6V0A1, ATP6V0A2, ATP6V0C, ATP6V0D1, ATP6V0D2, ATP6V1B2, ATP6V1C1, ATP6V1D, ATP6V1E1, ATP6V1F, ATP6V1G1, ATP6V1H, ATP7A, ATP8B1, ATP8B2, ATP8B4, ATP9A, ATP9B, ATRN, ATRX, ATXN2L, ATXN7L3B, AUH, AUP1, AURKB, AVL9, AZU1, B2M, B3GALNT1
10. B3GALT5, B3GAT3, B3GNT2, B3GNT3, B4GALT4, B4GALT5, B4GAT1, BABAM1, BACE2, BAG3, BAG5, BAG6, BAIAP2, BAIAP2L1, BANF1, BASP1, BAX, BAZ1A, BAZ1B, BCAM, BCAP29, BCAP31, BCAS2, BCAT1, BCCIP, BCHE, BCL2, BCL2L12, BCLAF1, BCR, BCS1L, BDH1, BDH2, BEST4, BET1, BGN, BHLHA15, BHMT, BHMT2, BID, BIN1, BIRC5, BIRC6, BLM, BLOC1S1, BLOC1S2, BLOC1S4, BLOC1S6, BLTP1, BLVRA
11. BLVRB, BMP1, BMP2, BMP2K, BMP4, BMP6, BMP7, BMX, BNIP3, BNIPL, BOLA2, BOP1, BPGM, BPI, BPIFA1, BPIFB1, BPNT1, BPNT2, BPTF, BRAT1, BRCC3, BRD10, BRD4, BRI3, BRIX1, BRK1, BROX, BRWD3, BSG, BST1, BTAF1, BTF3, BTF3L4, BTK, BTN2A1, BTN3A2, BUB3, BUD23, BUD31, BYSL, BZW1, BZW2, C11orf52, C11orf54, C12orf57, C17orf75, C19orf12, C1QBP, C1QL1, C1QTNF1
12. C1QTNF3, C1QTNF5, C1QTNF6, C1R, C1S, C1orf21, C1orf50, C21orf58, C2CD5, C2orf49, C2orf72, C2orf88, C3, C3orf49, C4B, C5, C6, C8B, C8orf33, C8orf82, CA12, CA13, CA14, CA2, CA9, CAB39, CABYR, CACNA1E, CACNA2D1, CACNA2D2, CACNA2D4, CACYBP, CADM1, CADM4, CALB2, CALCA, CALCB, CALD1, CALHM2, CALHM4, CALHM5, CALM1, CALML3, CALML5, CALU, CAMK2B, CAMK2D, CAMK2G, CAND1, CANT1
13. CANX, CAP1, CAP2, CAPG, CAPN1, CAPN5, CAPN6, CAPN7, CAPN9, CAPS, CAPZA1, CAPZA2, CAPZB, CARD16, CARM1, CARMIL1, CARMIL2, CARS1, CARS2, CASK, CASP1, CASP14, CASP3, CASP4, CASP6, CASP8, CASR, CAST, CAT, CATSPERD, CAVIN2, CAVIN3, CBFB, CBR1, CBR3, CBR4, CBS, CBX3, CBX5, CBY1, CC2D1A, CCAR1, CCAR2, CCBE1, CCDC124, CCDC127, CCDC134, CCDC169, CCDC25, CCDC30
14. CCDC47, CCDC50, CCDC54, CCDC57, CCDC6, CCDC7, CCDC73, CCDC80, CCDC88A, CCL20, CCL5, CCM2, CCN1, CCN2, CCN3, CCN4, CCN5, CCNB1, CCND2, CCNY, CCNYL1, CCR1, CCS, CCT2, CCT3, CCT5, CCT6A, CCT6B, CCT7, CCT8, CD101, CD109, CD14, CD151, CD1B, CD1C, CD274, CD276, CD28, CD2AP, CD320, CD33, CD36, CD37, CD38, CD3D, CD3E, CD4, CD40, CD40LG
15. CD46, CD5, CD55, CD58, CD59, CD6, CD63, CD7, CD70, CD74, CD81, CD82, CD83, CD8A, CD9, CD99, CD99L2, CDA, CDC123, CDC16, CDC23, CDC27, CDC42, CDC42BPA, CDC42BPB, CDC42SE1, CDC42SE2, CDC5L, CDC73, CDCA8, CDCP1, CDH1, CDH2, CDH3, CDH6, CDIPT, CDK1, CDK10, CDK11A, CDK2, CDK4, CDK5, CDK5RAP3, CDK6, CDK9, CDKN2A, CDKN2AIPNL, CDKN2C, CDO1, CDS2
16. CDSN, CDV3, CEACAM1, CEACAM5, CEACAM6, CEACAM7, CEACAM8, CEBPZ, CELF1, CELF2, CELSR1, CELSR2, CEMIP, CEMIP2, CENPE, CENPF, CENPK, CEP135, CEP170, CEP55, CEP89, CERS2, CES1, CES2, CETN2, CFAP20, CFAP298, CFAP45, CFAP54, CFD, CFH, CFI, CFL1, CFL2, CGN, CGNL1, CHAC2, CHAF1B, CHCHD2, CHCHD3, CHD1, CHD3, CHD4, CHD5, CHD6, CHGA, CHGB, CHID1, CHLSN, CHMP1A
17. CHMP2A, CHMP2B, CHMP4A, CHMP4B, CHMP4C, CHMP5, CHMP6, CHN2, CHORDC1, CHP1, CHRFAM7A, CHST11, CHST14, CHST4, CHSY3, CHURC1, CIAPIN1, CIC, CILP, CILP2, CINP, CIP2A, CIRBP, CISD1, CISD2, CIT, CKAP4, CKAP5, CKB, CKM, CKMT1A, CKS1B, CLASP1, CLCA2, CLCN3, CLCN5, CLCN7, CLDN1, CLDN10, CLDN11, CLDN12, CLDN2, CLDN3, CLDN7, CLDN8, CLDND1, CLEC11A, CLEC12A, CLIC1, CLIC2
18. CLIC3, CLIC4, CLIC5, CLIC6, CLINT1, CLIP1, CLMP, CLN3, CLNS1A, CLPP, CLPTM1, CLPTM1L, CLRN3, CLSTN1, CLSTN2, CLSTN3, CLTA, CLTB, CLTCL1, CLU, CMAS, CMBL, CMC1, CMIP, CMPK1, CMTM4, CMTR1, CNBD2, CNBP, CNDP2, CNEP1R1, CNIH4, CNN1, CNN3, CNNM3, CNNM4, CNOT1, CNOT10, CNOT11, CNOT3, CNOT9, CNP, CNPY2, CNPY3, CNRIP1, CNTN1, COA3, COBLL1, COG1, COG2
19. COG3, COG4, COG5, COG6, COG7, COG8, COIL, COL10A1, COL12A1, COL14A1, COL15A1, COL16A1, COL18A1, COL19A1, COL1A1, COL1A2, COL21A1, COL22A1, COL24A1, COL26A1, COL3A1, COL4A1, COL4A2, COL4A5, COL4A6, COL5A1, COL5A2, COL5A3, COL6A1, COL6A2, COL7A1, COL8A1, COL9A1, COL9A3, COLEC10, COLGALT1, COMMD1, COMMD10, COMMD2, COMMD3, COMMD4, COMMD5, COMMD9, COMT, COMTD1, COPA, COPB1, COPB2, COPE, COPG1
20. COPG2, COPS3, COPS4, COPS5, COPS6, COPS7A, COPS7B, COPS8, COPZ1, COQ4, COQ6, COQ9, CORO1B, CORO1C, CORO6, COTL1, COX17, COX20, COX4I1, COX5A, COX5B, COX6B1, COX6C, COX7A2, COX7A2L, COX7C, CP, CPA4, CPD, CPE, CPED1, CPLX2, CPM, CPNE1, CPNE2, CPNE3, CPNE8, CPOX, CPPED1, CPQ, CPS1, CPSF1, CPSF2, CPSF3, CPSF6, CPSF7, CPT1A, CPT2, CPTP, CPVL
21. CPZ, CRABP2, CRACDL, CRAMP1, CRAT, CRB1, CRB3, CREG1, CRIM1, CRIP1, CRIP2, CRISPLD1, CRK, CRKL, CRMP1, CRNKL1, CROCC, CRTAP, CRYAB, CRYBG1, CRYL1, CRYM, CRYZ, CS, CSAD, CSDE1, CSF1, CSF2RA, CSK, CSNK1A1, CSNK1G1, CSNK1G2, CSNK1G3, CSNK2A1, CSNK2A2, CSNK2B, CSPG4, CSRP1, CSRP2, CST1, CST3, CST4, CST6, CSTA, CSTB, CSTF1, CSTF2, CSTF3, CT45A2, CT55
22. CTAG1B, CTBP1, CTBP2, CTCFL, CTDSP1, CTDSPL, CTH, CTHRC1, CTNNA1, CTNNA2, CTNNA3, CTNNB1, CTNNBIP1, CTNNBL1, CTNND1, CTPS1, CTPS2, CTR9, CTSB, CTSC, CTSD, CTSF, CTSG, CTSH, CTSK, CTSL, CTSS, CTSV, CTSZ, CUL2, CUL3, CUL4A, CUL4B, CUL5, CUL9, CUTA, CWC22, CWC27, CXCL12, CXCL16, CXCL5, CXCL6, CXCL8, CXCR4, CYB561D2, CYB5A, CYB5B, CYB5R1, CYB5R3, CYBB
23. CYBRD1, CYC1, CYCS, CYFIP1, CYGB, CYP4F11, CYRIA, CYRIB, CYSRT1, CYTL1, CZIB, DAAM1, DAAM2, DAB2, DAD1, DAG1, DAGLB, DAP3, DARS1, DARS2, DBI, DBN1, DBNL, DBT, DCAF1, DCAF16, DCAF6, DCAF7, DCBLD2, DCC, DCD, DCDC1, DCLK1, DCN, DCPS, DCT, DCTD, DCTN1, DCTN2, DCTN3, DCTN4, DCTN5, DCTN6, DCUN1D1, DCUN1D3, DCUN1D5, DCXR, DDAH1, DDAH2, DDB1
24. DDI2, DDOST, DDR1, DDR2, DDRGK1, DDT, DDX1, DDX17, DDX19A, DDX20, DDX23, DDX24, DDX25, DDX27, DDX28, DDX39A, DDX39B, DDX3X, DDX42, DDX46, DDX47, DDX49, DDX5, DDX50, DDX54, DDX56, DDX6, DDX60, DECR1, DEF6, DEGS1, DENND10, DENND2D, DENND4A, DENR, DEPDC7, DEPTOR, DERA, DERL1, DES, DFFA, DGAT1, DGKA, DHCR24, DHCR7, DHPS, DHRS11, DHRS3, DHRS4, DHRS7
25. DHRS7B, DHX16, DHX29, DHX30, DHX36, DHX38, DHX8, DHX9, DIABLO, DIAPH1, DIAPH2, DIAPH3, DICER1, DIMT1, DIP2A, DIP2B, DIP2C, DIRAS1, DIRAS2, DIRAS3, DIS3, DKC1, DKK1, DKK3, DLAT, DLD, DLG1, DLG3, DLGAP4, DLL3, DLST, DMBT1, DMD, DNAAF5, DNAH10, DNAH2, DNAH6, DNAI2, DNAJA1, DNAJA3, DNAJA4, DNAJB1, DNAJB12, DNAJB4, DNAJB9, DNAJC1, DNAJC10, DNAJC11, DNAJC13, DNAJC16
26. DNAJC19, DNAJC2, DNAJC3, DNAJC5, DNAJC7, DNAJC8, DNAJC9, DNASE1L1, DNER, DNLZ, DNM1, DNM1L, DNM2, DNMT1, DNPEP, DNTTIP1, DOCK1, DOCK10, DOCK11, DOCK2, DOCK5, DOCK7, DOCK8, DOHH, DOLPP1, DOP1B, DPCD, DPEP1, DPF2, DPH5, DPM1, DPM3, DPP3, DPP4, DPP7, DPP9, DPY30, DPYSL2, DPYSL3, DPYSL4, DRAP1, DRG1, DRG2, DSC1, DSC2, DSC3, DSCR4, DSG1, DSG2, DST
27. DSTN, DTD1, DTNB, DTX4, DTYMK, DUOX1, DUS3L, DUSP23, DUT, DYNC1H1, DYNC1I1, DYNC1I2, DYNC1LI1, DYNC1LI2, DYNC2H1, DYNLL1, DYNLL2, DYNLRB1, DYNLT1, DYNLT3, DYSF, E2F2, E2F7, E2F8, EBF2, EBI3, EBNA1BP2, EBP, ECH1, ECHDC1, ECHDC3, ECI1, ECM1, ECM2, ECPAS, EDC3, EDC4, EDF1, EDNRB, EEA1, EEF1A1, EEF1A2, EEF1B2, EEF1D, EEF1G, EEF2, EEPD1, EFCAB5, EFEMP1, EFHD2
28. EFL1, EFNB2, EFNB3, EFR3A, EFTUD2, EGFL7, EGFL8, EGFR, EHBP1L1, EHD1, EHD2, EHD3, EHD4, EI24, EIF1, EIF1AD, EIF2A, EIF2AK2, EIF2AK3, EIF2B2, EIF2B3, EIF2B4, EIF2B5, EIF2S1, EIF2S2, EIF2S3, EIF3B, EIF3C, EIF3D, EIF3E, EIF3G, EIF3H, EIF3I, EIF3J, EIF3K, EIF3L, EIF3M, EIF4A1, EIF4A2, EIF4A3, EIF4B, EIF4E, EIF4E2, EIF4G1, EIF4G2, EIF4G3, EIF4H, EIF5, EIF5A, EIF6
29. EIPR1, ELAC2, ELANE, ELAPOR1, ELAVL1, ELMO2, ELMO3, ELMOD2, ELOC, ELOVL1, ELOVL5, ELP1, ELP2, ELP3, EMB, EMC1, EMC10, EMC2, EMC7, EMC8, EMD, EMILIN1, EMILIN2, EML2, EML3, EML4, EMP3, EN2, ENAH, ENG, ENO1, ENO2, ENO3, ENOPH1, ENPEP, ENPP1, ENPP3, ENPP4, ENTPD1, ENTPD2, ENTPD8, ENY2, EPB41, EPB41L1, EPB41L2, EPB41L3, EPB41L4B, EPB41L5, EPCAM, EPDR1
30. EPG5, EPHA2, EPHA3, EPHA4, EPHA6, EPHA8, EPHB1, EPHB2, EPHB3, EPHB4, EPHB6, EPHX1, EPN1, EPN3, EPPK1, EPRS1, EPS15, EPS15L1, EPS8, EPS8L1, EPS8L2, EPX, ERAP1, ERAP2, ERBB3, ERBB4, ERBIN, ERC1, ERCC6L, EREG, ERG28, ERGIC1, ERGIC2, ERGIC3, ERH, ERI1, ERICH5, ERLIN1, ERLIN2, ERMP1, ERO1A, ERP29, ERP44, ERVK-19, ERVV-2, ESD, ESRP1, ESYT1, ESYT2, ETFA
31. ETFB, ETFDH, EVA1A, EVA1B, EVI2B, EVL, EVPL, EWSR1, EXOC1, EXOC2, EXOC3, EXOC4, EXOC5, EXOC6, EXOC7, EXOC8, EXOSC1, EXOSC10, EXOSC2, EXOSC4, EXOSC5, EXOSC7, EXOSC9, EXT1, EZR, F10, F11R, F13A1, F2R, F2RL1, F3, F5, F8A3, FAAH2, FABP3, FABP5, FABP6, FABP7, FADD, FAF1, FAF2, FAH, FAHD1, FAHD2A, FAM107B, FAM120A, FAM162A, FAM168A, FAM168B, FAM171A1
32. FAM177A1, FAM180A, FAM20C, FAM210A, FAM241B, FAM3B, FAM3C, FAM50A, FAM83B, FAM83C, FAM91A1, FAM98A, FAM98B, FANCI, FAP, FAR2, FARP1, FARP2, FARSA, FARSB, FASN, FAT1, FAT2, FAT3, FAT4, FBL, FBLL1, FBLN1, FBLN2, FBLN5, FBLN7, FBN1, FBN2, FBN3, FBP1, FBP2, FBXL12, FBXO2, FBXO6, FBXO7, FCAR, FCGBP, FCHO1, FCHO2, FCRLA, FDFT1, FDPS, FDXR, FEN1, FERMT1
33. FERMT2, FERMT3, FGA, FGB, FGF19, FGFBP2, FGFRL1, FGL1, FH, FHDC1, FHL1, FHL2, FIBIN, FIBP, FICD, FIS1, FJX1, FKBP10, FKBP11, FKBP15, FKBP1A, FKBP2, FKBP3, FKBP4, FKBP5, FKBP9, FLAD1, FLII, FLNA, FLNB, FLNC, FLOT1, FLOT2, FLRT3, FLT4, FLVCR1, FMN1, FMNL1, FMNL2, FMNL3, FMOD, FN1, FN3KRP, FNTA, FOXN4, FOXO1, FRAS1, FRG1, FRMD6, FRMD8
34. FRS2, FRYL, FSCN1, FST, FSTL1, FTH1, FTL, FTO, FTSJ3, FUBP1, FUBP3, FUCA1, FUCA2, FUNDC1, FUOM, FUS, FUT3, FUT8, FXN, FXR1, FXR2, FXYD2, FXYD3, FXYD6, FXYD7, FYN, FZD2, FZD7, G3BP1, G3BP2, G6PD, GAA, GABARAP, GABARAPL2, GABRQ, GAK, GAL, GAL3ST1, GALE, GALK1, GALK2, GALM, GALNT1, GALNT14, GALNT2, GAN, GANAB, GAPDH, GAPVD1, GART
35. GAS6, GATAD2B, GATD1, GBA2, GBE1, GBP1, GBP2, GCA, GCC1, GCDH, GCLC, GCLM, GCN1, GCNT3, GCSH, GDA, GDE1, GDF10, GDF15, GDI1, GDI2, GDPD3, GEMIN2, GEMIN5, GEMIN7, GET3, GET4, GFAP, GFM1, GFM2, GFPT2, GFRA1, GGA2, GGACT, GGCT, GGCX, GGH, GGT1, GGT5, GHDC, GHITM, GIGYF2, GIMAP5, GINS3, GINS4, GIPC2, GIT1, GIT2, GJA1, GJA5
36. GJB2, GJC1, GKAP1, GLA, GLB1, GLCE, GLDC, GLIPR1, GLIPR2, GLMP, GLOD4, GLRX, GLRX3, GLRX5, GLS, GLT8D1, GLT8D2, GLUD1, GLUD2, GLYR1, GM2A, GMDS, GMFB, GMFG, GMNN, GMPPA, GMPPB, GMPR, GMPS, GNA11, GNA13, GNA14, GNA15, GNAI1, GNAI2, GNAI3, GNAO1, GNAQ, GNAT2, GNAT3, GNAZ, GNB1, GNB1L, GNB2, GNB4, GNE, GNG10, GNG11, GNG12, GNG4
37. GNG5, GNG7, GNL1, GNPDA2, GNS, GOLGA3, GOLGA7, GOLGA7B, GOLM1, GOLM2, GOLPH3, GOLT1B, GORASP2, GOSR2, GOT1, GOT2, GP2, GPC1, GPC4, GPC6, GPD1, GPD1L, GPHN, GPI, GPM6A, GPM6B, GPN1, GPN2, GPN3, GPNMB, GPR119, GPR135, GPR143, GPR149, GPR180, GPR183, GPR39, GPR89B, GPRC5A, GPRC5B, GPRC5C, GPRIN1, GPS1, GPT2, GPX1, GPX2, GPX3, GPX8, GRAP2, GRB2
38. GRB7, GREB1L, GREM2, GRHL2, GRHPR, GRIK1, GRIN2A, GRIPAP1, GRK5, GRK6, GRN, GRPEL1, GRPR, GRSF1, GRTP1, GRWD1, GSDMD, GSDME, GSE1, GSK3B, GSKIP, GSN, GSPT1, GSPT2, GSR, GSTK1, GSTM1, GSTM3, GSTM4, GSTO1, GSTT1, GSTT2B, GSTZ1, GTF2A2, GTF2B, GTF2E2, GTF2F1, GTF2I, GTF3C4, GTPBP1, GTPBP4, GUCD1, GUK1, GULP1, GUSB, GYPA, GZMB, H1-0, H1-10, H1-2
39. H1-5, H1-9P, H2AC12, H2AC18, H2AC21, H2AC6, H2AX, H2AZ2, H2BC1, H2BC12, H2BC13, H2BC21, H2BC26, H2BC5, H2BC7, H2BC9, H3-3A, H3C11, H3C15, H4C4, HACD3, HADHA, HADHB, HAGH, HAPLN1, HAPLN3, HARS1, HAS2, HAT1, HAUS1, HAUS6, HAUS7, HAUS8, HAVCR1, HBA2, HBB, HBD, HBE1, HBG1, HBG2, HBS1L, HCFC1, HCLS1, HDAC1, HDAC2, HDAC3, HDAC6, HDDC2, HDGF, HDGFL1
40. HDHD2, HDHD5, HDLBP, HEATR1, HEATR3, HEATR5A, HEATR5B, HEATR6, HEBP1, HECTD3, HELZ2, HEPH, HERC2, HERC4, HERC5, HEXB, HEXIM1, HFE, HGD, HGS, HHIP, HIBADH, HIBCH, HIC2, HIF1AN, HIGD1A, HIKESHI, HINT1, HINT2, HIP1, HIP1R, HK1, HK2, HKDC1, HLA-A, HLA-B, HLA-C, HLA-DRA, HLA-DRB1, HLA-DRB3, HLA-DRB4, HLA-E, HLA-F, HLA-G, HM13, HMBS, HMCES, HMCN1, HMGA1, HMGB1
41. HMGB2, HMGB3, HMGCL, HMGCS1, HMOX1, HMOX2, HNRNPA0, HNRNPA1, HNRNPA1L2, HNRNPA2B1, HNRNPAB, HNRNPC, HNRNPD, HNRNPDL, HNRNPF, HNRNPH1, HNRNPH3, HNRNPK, HNRNPL, HNRNPLL, HNRNPM, HNRNPU, HNRNPUL1, HNRNPUL2, HOMER3, HOOK3, HP, HP1BP3, HPCAL1, HPGD, HPR, HPRT1, HRAS, HS1BP3, HS3ST1, HS3ST3B1, HSD17B10, HSD17B11, HSD17B12, HSD17B2, HSD17B4, HSD17B8, HSD3B7, HSDL2, HSF2BP, HSP90AA1, HSP90AA4P, HSP90AB1, HSP90AB2P, HSP90B1
42. HSPA12A, HSPA13, HSPA14, HSPA1A, HSPA1L, HSPA2, HSPA4, HSPA4L, HSPA5, HSPA6, HSPA9, HSPB1, HSPB6, HSPB7, HSPBP1, HSPE1, HSPG2, HSPH1, HTATIP2, HTRA1, HTRA2, HTRA3, HUS1, HUWE1, HVCN1, HYAL1, HYAL2, HYCC1, HYOU1, HYPK, IAH1, IARS1, IARS2, ICAM2, ICAM3, ICAM5, IDE, IDH1, IDH2, IDH3A, IDH3B, IDI1, IER3IP1, IFI16, IFI35, IFI44, IFI44L, IFIT1, IFIT2, IFIT3
43. IFIT5, IFITM1, IFITM2, IFITM3, IFNGR1, IFRD1, IFT20, IFT22, IFT27, IFT46, IFT57, IGBP1, IGF1R, IGF2BP1, IGF2BP2, IGF2BP3, IGF2R, IGFALS, IGFBP2, IGFBP3, IGFBP4, IGFBP5, IGFBP6, IGFBP7, IGHMBP2, IGHV1-69, IGHV3-23, IGKV3-20, IGLL5, IGSF10, IGSF3, IKBIP, IKBKB, IKBKG, IKZF3, IL10RB, IL13RA2, IL17RA, IL18, IL1RAP, IL1RAPL1, IL26, IL33, IL4I1, IL6R, IL6ST, IL7R, ILF2, ILF3, ILK
44. ILKAP, ILVBL, IMMT, IMP3, IMP4, IMPA1, IMPA2, IMPDH1, IMPDH2, INCENP, INF2, INHBB, INHBE, INPP1, INPP5A, INPP5D, INPPL1, INSR, INTS2, INTS4, INTS5, INTS9, IPO11, IPO13, IPO5, IPO7, IPO8, IQGAP1, IQGAP3, IRAK1, IRF5, IRS2, ISG20, ISOC1, ISOC2, IST1, ISYNA1, ITCH, ITFG1, ITGA1, ITGA11, ITGA2, ITGA3, ITGA4, ITGA5, ITGA8, ITGA9, ITGAL, ITGAM, ITGAV
45. ITGB1, ITGB1BP1, ITGB2, ITGB3, ITGB4, ITGB5, ITGB6, ITGB7, ITGB8, ITIH2, ITIH6, ITLN1, ITM2A, ITM2B, ITM2C, ITPA, ITPK1, ITPR1, ITPR3, ITPRID1, ITSN1, JAK1, JAK2, JAK3, JAM3, JCHAIN, JOSD1, JPT1, JPT2, JUP, KANK1, KANK2, KARS1, KATNAL1, KATNAL2, KBTBD4, KCMF1, KCNAB2, KCNAB3, KCNE1, KCNH4, KCNH8, KCNN4, KCNQ1, KCT2, KCTD12, KCTD14, KCTD5, KCTD6, KDELR1
46. KDM3A, KDM7A, KDR, KDSR, KEAP1, KGD4, KHDRBS1, KHSRP, KIAA0319L, KIAA0586, KIAA1549L, KIAA2013, KIDINS220, KIF11, KIF13A, KIF13B, KIF14, KIF15, KIF18A, KIF20A, KIF20B, KIF23, KIF2C, KIF3A, KIF3B, KIF4A, KIF4B, KIF5B, KIF5C, KIFAP3, KIFBP, KIFC3, KIR3DL2, KIRREL1, KIT, KIZ, KLC1, KLC2, KLC4, KLF5, KLHL15, KLHL17, KLHL28, KLK6, KLRG2, KNTC1, KPLCE, KPNA1, KPNA2, KPNA3
47. KPNA4, KPNA6, KPRP, KRAS, KRR1, KRT13, KRT18, KRT19, KRT2, KRT3, KRT32, KRT6B, KRT76, KRT78, KRT9, KRTAP13-2, KRTAP26-1, KRTAP3-3, KTN1, KYNU, L1CAM, LACTB, LACTB2, LAD1, LAGE3, LAIR1, LAMA1, LAMA2, LAMA3, LAMA4, LAMA5, LAMB1, LAMB3, LAMC1, LAMC2, LAMP1, LAMP2, LAMTOR1, LAMTOR2, LAMTOR3, LAMTOR4, LAMTOR5, LANCL2, LAPTM4A, LAPTM4B, LARGE1, LARP4B, LARP7, LARS1, LASP1
48. LAT, LAT2, LAYN, LBP, LBR, LCA5L, LCAT, LCMT1, LCN1P1, LCN2, LCP1, LDHA, LDHB, LDLR, LDLRAP1, LEFTY1, LEMD2, LEPROTL1, LETM1, LFNG, LGALS1, LGALS12, LGALS3BP, LGALS4, LGALS7B, LGALS8, LGALS9, LGALSL, LGI2, LGI3, LGMN, LGR4, LHFPL2, LHPP, LIG1, LILRA6, LIMA1, LIMD2, LIME1, LIMS1, LIMS4, LIN7A, LIN7C, LINC00587, LIPA, LIPE, LIPH, LIPM, LLGL2, LMAN2
49. LMAN2L, LMBRD1, LMF2, LMNA, LMNB1, LMNB2, LMO7, LMOD1, LNPEP, LONP1, LOX, LOXL1, LOXL2, LOXL3, LOXL4, LPCAT1, LPCAT3, LPIN2, LPL, LPP, LPXN, LRATD2, LRBA, LRCH1, LRCH4, LRFN1, LRP1, LRP10, LRP4, LRP5, LRP6, LRP8, LRPAP1, LRPPRC, LRR1, LRRC1, LRRC17, LRRC19, LRRC32, LRRC47, LRRC57, LRRC59, LRRC8A, LRRC8C, LRRC8D, LRRC8E, LRRFIP1, LRRFIP2, LRSAM1, LRWD1
50. LSAMP, LSM12, LSM14A, LSM14B, LSM2, LSM3, LSM4, LSM5, LSM6, LSM7, LSP1, LSR, LSS, LTA4H, LTBP1, LTBP2, LTBP3, LTBP4, LTF, LTN1, LTV1, LUC7L2, LUC7L3, LUM, LURAP1L, LXN, LY6D, LY6E, LY75, LYAR, LYN, LYNX1, LYPD1, LYPD2, LYPD3, LYPLA1, LYPLA2, LYPLAL1, LYRM4, LYZ, LZIC, LZTS1, LZTS3, M6PR, MACC1, MACF1, MACROD1, MACROH2A1, MACROH2A2, MAD2L1BP
51. MAEA, MAFF, MAGEA10, MAGEA11, MAGEA4, MAGEB2, MAGEB5, MAGEC1, MAGEC2, MAGED2, MAGEE1, MAGI1, MAGOH, MAGOHB, MAGT1, MAIP1, MAK16, MAL2, MAMDC2, MAN1A2, MAN2A1, MAN2B1, MANBA, MANF, MAP1B, MAP1LC3B, MAP1S, MAP2K1, MAP2K2, MAP2K3, MAP2K4, MAP3K20, MAP3K6, MAP4, MAP4K4, MAP6D1, MAP7, MAPK1, MAPK10, MAPK13, MAPK14, MAPK15, MAPK1IP1L, MAPK3, MAPKAP1, MAPKAPK5, MAPKBP1, MAPRE1, MAPRE2, MAPRE3
52. MARCKS, MARCKSL1, MARK2, MARK3, MARS1, MARVELD2, MARVELD3, MASP1, MAT1A, MAT2A, MAT2B, MATN2, MATN3, MATR3, MAVS, MB, MBD2, MBD3, MBLAC2, MBNL1, MBOAT2, MBOAT7, MBP, MBTPS1, MCCC2, MCF2L2, MCFD2, MCM2, MCM3, MCM5, MCM6, MCM7, MCTS1, MCU, MDC1, MDH1, MDH2, MDN1, ME2, MEAK7, MED1, MED10, MED11, MED18, MED20, MED21, MED22, MED24, MED30, MED31
53. MED4, MED8, MELTF, MEMO1, MEPCE, MERTK, MESD, MEST, MET, METRNL, METTL1, METTL13, MFAP2, MFAP4, MFAP5, MFF, MFGE8, MFN1, MFSD1, MFSD10, MFSD12, MFSD14B, MFSD6, MGAM, MGAT5, MGLL, MGME1, MGMT, MGP, MGRN1, MGST1, MGST3, MIA, MIA3, MICA, MICAL1, MICAL3, MICALL1, MICOS10, MICU2, MID1, MIEN1, MIF, MIOS, MISP, MITD1, MIX23, MKI67, MLANA, MLEC